HAA1 regulon (part 2 of 3)
Saccharomyces cerevisiae S288c, YEASTRACT+

Systematic name: YPR008W
Product: Haa1p
Targets: 5309 genes: 13 with DNA binding evidence, 5308 with expression evidence, 12 with both
Sign: positive means that the factor raises the gene's expression

AFB1, NFG1, PDC1, MLO50, FCF2, OSW2, ERG3, SPC3, FYV7, MEF1, ARP6, SMC4, GAA1, SUL2, NYV1, ICT1, MIM2, REA1, REX3, CCW12, CLF1, YPS3, YLR126C, TIS11, PUT1,
RMP1, PEP3, ACS2, YLR162W, SAM1, VTA1, SWI6, HMX1, RSA3, CDC42, BNA5, IRC20, VPS63, RSO55, GCD7, EXG1, IMH1, CDC25, MMS22, CWC24, NMA1, JIP3, MID2, SGD1, FKS1,
GAS2, DIC1, ORM2, STP3, SMC6, CCW14, ART10, VIP1, INA1, PUN1, CDC73, DCK1, SPP382, ATG23, HMG2, LEU3, FMP27, YML131W, PHO84, YML119W, NAB6, URA5, TAF13, UTP14, HMG1,
ORC1, MFT1, PIF1, RAD52, UBX2, ERG6, GIS4, PLB2, PLB1, ADI1, HXT2, CLU1, ERG5, SOK2, SPO20, FMS1, TAP42, FAR3, STV1, SEN15, AVO2, VPS20, YMR082C, YTA12, SNO1,
SNZ1, SRT1, YMR103C, YPK2, SPG4, NCW1, EPO1, GAT2, CIN4, NDE1, ATG16, MLH1, DDR48, YMR181C, HSC82, SPG5, ICY1, YMR196W, ROT1, ERG12, DML1, CEF1, TRS130, ESC1, TAF7,
DFG5, COA6, FAA4, RSN1, TMA23, SCS7, PRM15, RIT1, JNM1, ADE4, SCW10, FKS3, GAS1, GLC8, DIA1, YMR316C-A, YMR317W, FET4, ERR3, COS1, DDI2, FIG4, LEM3, KRE1, DAL82,
TOS6, CLA4, MON2, RIM21, MSB3, CUS2, HCH1, BNI1, DSL1, FOL1, BNI4, PDR16, ADE12, PPN2, IES2, YNL208W, RIO2, SPS19, SLZ1, YNL195C, YNL190W, PBR1, TDA7, YGP1, RPC31,
YNL140C, THO2, CYB5, LEU4, TOP2, TCB2, APJ1, MLF3, YDJ1, OCA2, YIP3, BOP3, NCE103, YNL034W, YNL033W, SIW14, CRZ1, EFM6, FAP1, RCM1, HDA1, YNL019C, YNL018C, HEF3, PYP1,
SIS1, LST8, DOM34, ATO2, YNR014W, ACC1, RCF2, ARE2, ATP23, MPP6, SSK2, PPG1, MVD1, NOG2, BIO5, BIO4, BIO3, PUL4, YNR064C, YNR065C, YNR066C, YNR068C, BSC5, COS10, PAU20,
CSS3, IMA2, HXT11, NOP8, PFK27, MDH2, MCH4, RRI2, SKM1, SHR5, ITR2, ATG34, IRA2, AVO1, YOL075C, HST1, RTG1, MET22, ARG1, DDR2, RRT8, LDS2, PSK2, PEX15, GAS5,
TOS7, CMK2, RCL1, IZH2, RRP6, TSR3, TIR4, TIR2, RTS1, ERP4, YOR019W, BUB3, STI1, CIN5, DFG16, PEP12, CKB2, RAT1, RSB1, ETT1, YOR062C, NRT1, ATX2, DIA2, RGS2,
INP53, RIO1, RGA1, YOR131C, BAG7, SFL1, ARP8, SPP2, PDR5, SLP1, SME1, GET4, LCB4, ALE1, GAC1, SYC1, DCI1, SER1, ULS1, SLK19, LIP5, HIS3, NOC2, RET1, PTP2,
SAS5, RCN2, ISU2, ABP140, MET7, TMA16, CDC31, HRK1, YOR283W, YOR302W, ISW2, RRG7, MCH5, SLY41, SNU66, FAA1, HSH49, PRO2, SCD5, TEA1, YOR338W, TYE7, MNE1, PIP2, GPB1,
GDH1, FRE3, FIT3, FRE5, YOR385W, FDH1, SAM3, PBI1, PLC1, CUB1, ATG41, GAL4, HSP82, YAR1, FAS2, USV1, YPL229W, ALG5, GRE1, FLC1, BMS1, TYW1, YIG1, RSA1, NAB3,
CTI6, TRE1, SPT14, OYE3, DAP1, REV3, PRM4, PRP46, ATG5, PXA1, FRK1, GIP3, ISU1, GDE1, SSE1, EEB1, RLM1, ELP3, SEC16, BRO1, MOT1, YPL071C, MUK1, HTC1, VPS28,
ALD6, PDR12, SUR1, LEE1, KTR6, NOP4, SKS1, RMI1, MET12, ULP1, RQC2, YPR003C, AIM45, HAL1, ICL2, REC8, HAA1, AGC1, CCL1, CSR2, GLN1, TIP41, ROX1, OPY2, YPR078C,
SUA7, SRP54, FHL1, PIS1, ALE2, HOB2, YLH47, YPR127W, SPN1, MEP3, KAR3, RRP15, MAY24, TPO3, TDA6, CUR1, SGV1, ORC4, TIF3, MET16, JIP5, PRP4, HDA3, MLC2, RPC82,
YPR196W, COX1, SNR81, SNR82, SNR83, SNR86, BDH2, BDH1, ECM1, PEX22, ACS1, CYC3, FUN12, FUN19, ATS1, FUN30, DEP1, MDM10, SSA1, EFB1, SEN34, ADE1, PAU7, SWH1, YAR064W,
YAR066W, YAR068W, MIX23, PKC1, SEA4, ECM21, MRP21, ATG8, KIP1, SKT5, MOH1, RRT1, PSY4, ECM13, FUI1, POP8, LAA2, ALK2, PDR3, HTB2, NTH2, RER2, RCR1, UGA2, HHF1,
CHS3, HMT1, REG2, YRO2, TRM7, BAP2, TAT1, YBR071W, RDH54, SEC18, YBR085C-A, ARG3, TRL1, ALY2, IML2, SMC3, JEM1, ARG2, UBX6, RTT101, AIM22, NSP1, SNX4, YCL019W, YCR024C-B,
YDR034C-D, SNR19, RDN18-2, RDN25-2, YDR169C-A, LYS20, YDR524C-B, IMP21, YER053C-A, ITS2-1, YFL002W-A, SNR17A, TLC1, YHL009W-B, YHL009W-A, SNR11, RDN58-2, DPI8, YJL113W, SNR14, YKL068W-A, YLR156C-A, RDN37-2, TAR1, YLR154C-G,
RRT15, SNR189, YLR342W-A, MIN3, SNR10, YNL277W-A, SNR13, ITS1-1, YOR343W-B, LSR1, SPO24, YPR137C-B, YAL037C-A, MNC1, 15S_RRNa, 21S_RRNa, SNR3, SNR30, SNR34, SNR35, SNR37, SNR4, SNR42, SNR45, SNR63,
SNR67, SNR7-L, SNR7-S, SNR71, YDR210W-B, YDR261W-B, YGR161W-B, YGR161W-C, YHR213W-B, YLR410W-B, YNL054W-B, YOR192C-B, YNCJ0012W, SCR1, YBL100W-B, YDR524W-C, ICR1, PWR1, MIN7, YLR146W-A, YPR145C-A, RDN58-1, RDN5-3, RDN5-5, RDN18-1,
RDN25-1

RNA-seq analysis - TF Over-expression vs WT (indirect evidence; PMID 35643525). Strain s6. Condition: Strains sequentially activated on 2% YPD agar, aerobically propagated in 5% YPD, and 0.5 g DCW cells were inoculated into 10% YPDX medium (10 g/L yeast extract, 20 g/L peptone, 60 g/L glucose, and 40 g/L xylose, pH 5) for incubation at 35 °C with agitation in a 300-mL conical flask, with supplementation of acetic acid (2.4 g/L) and furfural (1.9 g/L) for 7 h. Transcription factor gene overexpression. Genes negatively regulated (1674):
PHO3, PBY1, FES1, EXO84, CYC8, RAD16, TKL2, TFC1, TPS1, VMA2, SHE3, CCZ1, HSL7, CKS1, MEC1, YBR144C, MRPS9, ICS2, AMN1, EXO5, NPL4, DTR1, RPS9B, TAF5, KTR4,
BEM1, MCM7, LDH1, DUR12, NGR1, YBR220C, PDB1, ROT2, PBP2, VHC1, THI2, VVS1, ISW1, RRT2, HIS7, ARO4, SPO23, TSC10, PPS1, SAF1, SSH1, APE3, SNF5, SUL1, PAU24,
CHA1, PRD1, SPB1, LRE1, APA1, KTA1, EMC1, MGR1, PDI1, GID7, SRO9, GFD2, LSB5, HIS4, BIK1, AGP1, KCC4, GBP2, SGF29, PGS1, YCR006C, SAT4, ADP1, YCR022C, SLM5,
SYP1, TAF2, ARE1, YCR050C, PWP2, TVS1, HCM1, SED4, ATG15, RSA4, PAT1, TUP1, ABP1, FIG2, KIN82, MSH3, CDC39, GIT1, HXT15, BRE4, PTP1, WHI4, HBT1, CDC13, GDH2,
CWC2, HEM3, RTN2, ACK1, MRPL11, TRM8, YDL199C, ASF2, SEC31, SNF3, NUS1, UFD2, PPH22, VMA1, AIR2, GLT1, UGA3, NRP1, CDC9, DHH1, STE7, LDB17, COP1, YDL144C, CCT4,
RPO21, CDC53, RPP1B, PCL2, CDC48, HNT1, YDL124W, UBP1, RPN6, PMT1, PMT5, NUR1, ASM4, LUC7, NDE2, SUB2, RPL13A, THI3, MRK1, AHK1, TSR1, PSA1, SLC1, KNH1, MPS1,
DIA3, GPD1, GPM2, RPN4, OSH2, NOP1, SLX5, GRX6, MCD1, NTH1, SOK1, GAL3, YDR010C, GCV1, RPS11A, VPS54, EHD3, KRS1, VMS1, DBF4, LCB2, RPS13, DOA4, FMP16, TPS2,
RAD55, VTC5, GIS1, ARX1, PDS1, TMA64, KIN1, YDR124W, ECM18, YCF1, HPR1, DOP1, SAN1, MKC7, SWI5, EKI1, NUM1, CTH1, CPR1, ACL4, SEC1, STB3, SEC7, SUP35, NGG1,
SCC2, SND1, CCT6, SLY1, REF2, MSC2, EBS1, UME6, MSS4, AHA1, ADR1, GTB1, SIR4, PCF11, IVY1, COX20, HEM1, RTN1, SEC26, TRS23, VHS1, HSP78, DIN7, AKR1, GCN2,
ATP5, CFT1, RSC3, PMT7, GIC2, SUM1, RAD34, SWA2, ASP1, UBX5, IRC3, SWR1, MSN5, HXT7, HXT6, EAF1, ESC2, ARH1, RGA2, ARO10, ATO3, SAC7, UBA2, SHE9, RPT3,
UTP5, TRS120, SIZ1, DFM1, ERD1, RPL12B, RAD30, HKR1, SIP1, CYM1, PPZ2, GPI19, ADA2, TSA2, NHX1, STP1, SPP41, UGO1, SNF1, PEX29, DIG2, PAC11, SLD5, PKH1, IZH1,
PLM2, GMC1, EUG1, HLR1, FIT1, YEL077C, YEL075C, CAN1, NPR2, CIN8, MAK10, FRD1, GTA1, UTR5, SPF1, YEL025C, YEL023C, GEA2, MMS21, VAC8, GLC3, WBP1, IRC22, SEC3, TIR1,
PRP22, AFG3, RPN3, GCD11, GAL83, MIG3, YPT31, FIR1, YER034W, ARB1, GLN3, YEN1, SAH1, TPA1, HOM3, RPL34A, PCL6, THO1, ICL1, MOT2, ARG56, RNR1, RPS24A, PTP3, ICP55,
YER079W, AIM9, GET2, LDM1, AIM10, PTC2, TRP2, AST2, NUP157, SWI4, TMN3, BOI2, SLX8, SHO1, AVT6, GLO3, DSE1, RSP5, SAK1, GDI1, FTR1, UBP3, PET122, OXA1, BEM2,
CHD1, RPH1, BRR2, RAD24, ECM32, BMH1, ISC10, YER189W, YRF1-2, RGD2, FET5, TUB2, RPO41, MOB2, MIL1, RIM15, BUD27, FRS2, GAT1, LPD1, CDC4, SMC1, BLM10, NIC96, YFH7,
GCN20, UBP6, GSY1, AIP5, YFR018C, LSB3, CDC14, RRT5, IRC5, OSW7, SAP155, DUG1, PRE4, RET2, HXK1, RTG2, HFM1, GUS1, RTF1, CSE1, HAP2, ADE57, SEC15, SAP4, SHE10,
KIP3, CLG1, YPT32, SIP2, SPT16, CHC1, MDS3, GCN1, HOS2, IME4, CDC55, TPN1, GTS1, MPT5, XRN1, NUP49, HUR1, PMR1, AIM14, ARI1, AMS1, NUT1, INO80, RRT6, YGL140C,
SEC27, SOH1, SCS3, MET13, PRP43, COQ8, CDC20, RMD9, ARC1, VPS73, SEH1, LSG1, GUP1, SCY1, HNM1, RPL7A, HSF1, AFT1, NPY1, SGF73, MRH4, PUS2, YBP2, SDS23, TIF4632,
YGL034C, AGA2, SCW11, PIB2, STT3, ALK1, ATE1, PUF4, PDR1, RPN14, CUL3, SNU71, GSC2, CAX4, ORM1, BUD9, YGR050C, YGR054W, RSC1, ROM1, PEX8, TWF1, GCD2, CTT1, UTP22,
VAS1, MDR1, CLB1, YGR111W, SHY1, YGR117C, NUP57, MEP1, VSB1, UTP8, BTN2, THI4, ECL1, RSR1, PTI1, CHO2, NSR1, PSD2, RBG2, ERG1, ATF2, PBP1, RNR4, TYS1, HIP1,
SNG1, YPP1, YGR201C, ADE3, TDA10, ZPR1, SLI1, RTA1, RPS0A, CCH1, CRM1, HSV2, AZR1, DIE2, YAP1802, SOL4, MGA1, COQ6, GND2, MES1, PXR1, YOR1, YRF1-3, SBP1, GUT1,
ECM29, OCA5, WSC4, RIM4, NPR3, DUR3, YHL012W, YHL005C, MRP4, RPL14B, TCD1, GPA1, ERG11, TDA3, DIA4, SPO13, ARG4, DED81, YHR020W, RPN1, DAP2, BRL1, PUT2, MSC7, YHK8,
SMF2, YHR054C, RSC30, GIC1, RPP1, SSZ1, HTD2, ERG7, QNS1, PPE1, LAM4, KSP1, STE12, NAM8, MSR1, SFB3, KIC1, GRE3, GGA2, CTM1, BZZ1, DMA1, TOM71, EPT1, NDT80,
YCK1, ARO9, CHS7, DSE2, SKG6, PEX28, MTC6, RTT107, LAM1, YAP1801, PRP8, MTG2, RGD3, PFS1, KOG1, GPI16, ERG9, MDM31, AIM18, MNL1, SCH9, PHO12, YIL177C, CSS1, SOA1,
BNR1, MLP2, ATG32, PAN6, NDC80, AXL2, TMA108, OM45, FLX1, RPL16A, CSM2, ASG1, TAO3, MET18, STH1, KGD1, NUP159, POR2, SEC24, YIL108W, PFK26, XBP1, SGA1, PRK1, ICE2,
AIM19, YIL086C, CAB2, RCI37, RPN2, SPO22, HOP1, SEC6, RNR3, YIL055C, YIL054W, MMF1, NEO1, PKP1, NOT3, PRM2, CST6, CKA1, BCY1, SSM4, RPL2B, VID28, BAR1, TIR3, FAA3,
INP51, MPH1, PAN1, EGH1, PRI1, MSL1, DSN1, VLD1, RPR2, DAL81, MGA2, IRC24, YJL225C, OPT1, CBP1, YJL206C, ECM25, CDC6, SOP4, SWE1, ATG36, RBH1, SWI3, KRE9, SET2,
ERG20, VPS35, INO1, DAS1, SMT1, IDS2, GLG2, URA2, YJL118W, ASF1, CCT7, GZF3, UTP10, IME2, SET4, MEF2, BCK1, YJL027C, RNR2, RRN7, BBC1, MPS3, NOP9, CCT8, CYR1,
OST1, AVT1, MRX12, SAG1, POL31, YJR015W, RAV1, MLO127, VPS55, ANB1, PTK2, MNN14, ARP3, TOR1, LIA1, OPI3, MOG1, HOC1, CDC11, STE18, BIR1, GRR1, JSN1, BUD4, URA8,
ECM27, LIH1, YMR1, STE24, JHD2, ATP2, YJR124C, YJR128W, NMD5, IML1, RPS4A, YJR146W, HMS2, BAT2, YJR149W, DAN4, HXT16, FRE2, OXP1, UBA1, STE6, ADD66, LOS1, EAP1, MNN4,
PTK1, PEX1, MST1, ACP1, DPH2, CNB1, HYM1, FAT3, FAS1, RPL17A, NNK1, KKQ8, MCD4, APE2, RSM22, NNR2, MCR1, SDH1, AVT3, TGL1, CTK1, APL2, RRN3, SSH4, PRR1,
ABF1, HAP4, SLD2, YKL107W, AAT1, GFA1, APE1, HSL1, YPF1, BUD2, YKL091C, MDH1, TEF4, VMA5, DHR2, LHS1, NUP100, NUP120, DEF1, ELM1, ANR2, PTM1, AIM26, UGP1, TUL1,
TTI1, TFA1, GPX1, PAN3, URA6, CDC16, SPT23, SWD2, HCS1, ATP7, PUT3, URB1, UFD4, RPL14A, BYE1, AUR1, VPS1, PAP1, YKR005C, RSC4, TOF2, YKR018C, IRS4, DBP7, SAP190,
SET3, GAP1, TRK2, DYN1, TRM2, GLG1, OAF3, PAM17, GPT2, ECM4, MSA2, NUP133, TGL4, SRP40, PCK1, YBT1, FPS1, SDH2, VPS13, GRC3, GPI13, RRT7, FRA1, TPO1, PUF3,
YEH1, PSR1, LMO1, SPO75, DNM1, YLR001C, SSK1, PSR2, SED5, ADE16, RAD5, MLH2, STU2, YLR046C, FRE8, RPS0B, ERG3, MNL2, SHM2, FRS1, RPL22A, BMT6, PER33, RGR1, LAM6,
RFU1, FMP25, CSF1, IOC2, KIN2, ERG27, CDC45, YLR111W, YLR112W, HOG1, AVL9, CFT2, TML25, ACE2, USB1, CKI1, PDC5, SLS1, ACS2, TAG1, IDP2, CBF5, YLR177W, TFS1, YLR179C,
TOS4, RPL37A, SKG3, MDL1, MMR1, HCR1, NMT1, PWP1, PBA1, COQ9, MSS51, ENT2, HRD3, SEC13, ATG38, TUB4, CRR1, FRE1, CPR6, MSC3, IFH1, FAR10, CSC1, IRC20, RCK2,
HAP1, GSY2, HSP60, RED1, NEJ1, DCS1, PIG1, YLR278C, CTS1, MEC3, GSP1, YLR296W, ACO1, STT4, SPH1, PEX30, CHS5, NUP2, RPP0, KAP95, DIC1, LUG1, BUD8, ATG33, RSC2,
YLR358C, DCR2, ROM2, VID22, SEC61, CSR1, CTF3, NAM2, IKI3, VAC14, ATP10, CST9, VPS33, SKI2, BDF1, DUS3, SFP1, UTP21, INA1, DCK1, TUS1, TDA5, CRN1, SEN1, ECM30,
MRPL4, RPL6B, HMG2, FMP27, NBP1, YLR460C, YLR462W, YLR464W, YRF1-4, YRF1-5, ERO1, RSC9, ERG13, TUB3, YML122C, GTR1, BUL2, ZDS2, MDM1, NUP188, TSL1, ALO1, TUB1, YML083C, TDA9,
CFF1, HMG1, RPL6A, TCB3, POB3, TEM1, NTE1, HUG1, CMP2, YML053C, RSE1, RRN11, CAT2, AMD1, SRC1, NDC1, USA1, TSA1, YOX1, YML6, NSE5, YML018C, PPZ1, SPT5, ERG6,
YAP1, CDC5, ANY1, CLU1, SEC59, ERG5, STB4, PEX12, YMR027W, EIS1, HOF1, ARP9, RCH1, MSN2, NUP116, ERB1, STV1, AAC1, SAM37, ARG7, RIM9, AEP1, SOV1, UBX4, MOT3,
RCO1, CTF18, SEC14, ISF1, ADH3, YMR084W, YMR085W, SEG1, PDL32, NPL6, UTP15, LAF1, PGM2, MYO5, EUC1, ASC1, SPC24, ASI1, ADE17, YMR122C, STO1, DLT1, ECM16, POM152, REC114,
RIM11, SIP5, YMR141C, RPL13B, SWP1, YIM1, NUP53, DNF3, INP2, ALD3, HOT1, PAI3, SIP18, SPT21, HSC82, GCV2, RPL36A, YMR196W, CLN1, TOM40, INP1, YMR206W, HFA1, SCJ1, SKY1,
GUA1, TRS130, ESC1, FMP42, PEP5, FUS2, BCH1, RPL20A, GAD1, GTO3, PET111, ROY1, TPS3, YMR262W, ZDS1, FCP1, ATR2, HAS1, LCB1, PRC1, YME2, UBP15, PSE1, NIP1, TGL3,
PRE5, YMR320W, YRF1-6, PEX6, MDJ2, EGT2, VNX1, PHA2, EMW1, KRI1, MCK1, RPS19B, TRF5, MON2, PCL1, SEC21, ERG24, PRM1, BNI1, LYP1, PIK1, YIF1, SIP3, FOL1, RTC4,
NRD1, VPS75, CWC25, SLA2, ATG2, NAR1, LAP3, KEX2, YTP1, YNL234W, ELA1, POP1, ALG9, MGS1, RAP1, VID27, MER1, SPS18, GCR2, WHI3, YNL193W, UBP10, NPR1, RHO5, APC1,
PSD1, SKO1, RIA1, CBK1, ASI2, PGA1, YCK2, MEP2, SRV2, NAM9, EAF7, YNL134C, KRE33, FAR11, SPC98, ESBP6, NAF1, NMA111, TOM70, DCP2, MLS1, YNL115C, DBP2, LEU4, MET4,
AVT4, RPS7B, YNL095C, APP1, MKT1, SAL1, EOS1, NIS1, IMP4, MSK1, RNH201, LAT1, RPL16B, SUN4, AQR1, YDJ1, MTQ1, NOP2, ARP5, VAC7, SFB2, ALG11, SLM2, LAP2, BDP1,
SAM50, SPO1, LRO1, NRM1, PRP2, TIM23, YNR021W, ALG12, ABZ1, DBP6, ZRG17, AGA1, BRE5, FRE4, PUL3, DSE4, YNR068C, BSC5, COS10, FRE7, SPT20, RIB4, MED7, HRP1, SMF1,
RPS19A, MSN1, PAP2, MDY2, WSC3, PKH2, SDD3, HMI1, SPO21, MSH2, MPD2, DUF1, ATG19, IRA2, THP1, RIB2, CRT10, MAM3, GPD2, ARG1, YOL057W, THI20, SPE2, GAL11, NOP12,
YOL036W, SIL1, DIS3, TAT2, ESC8, HRD1, TOP1, SIN3, DNL4, AUS1, RTS1, DDL1, AHC1, HST3, STI1, EXO1, AKR2, CUE5, STD1, ASE1, SLD7, VPS5, GYP1, SGO1, SKI7,
RTS2, BUD21, TCB1, YVC1, PTC5, CMR2, NUP1, KTR1, LEU9, INP53, CEX1, AZF1, RPO31, RTC5, GCY1, UBP2, ADE2, EFT1, IDH2, SIA1, RUP1, LSC1, MDM32, SMP3, RPB2,
ATG40, NFI1, PUP1, MTR10, YRR1, GLN4, YRM1, DCS2, ALE1, HEM15, LAS17, YOR186W, TUF1, MSB1, SPR1, ULS1, THI72, BFR1, MGM1, SPR2, RFC1, MCT1, HER1, MCP1, WTM2,
WTM1, MKK1, KIN4, DFR1, HES1, CLP1, TUM1, RPT4, GCD1, GPN2, DSE3, HRK1, YOR268C, PAC1, VPH1, YTM1, RIM20, FSH3, SNF2, YPK9, YOR292C, BUD7, NOP58, SFG1, PMT3,
LDB19, FRT1, MYO2, KRE5, UBC11, RPA43, RPA190, REV1, PYK2, MEK1, SOG2, GDS1, CIR2, VTS1, PDE2, PRT1, PIP2, NDD1, NUD1, YOR387C, YRF1-7, KAR9, DIP5, APM1, THI21,
CLN2, BBP1, ATG41, YPL247C, RBD2, YPL245W, HUT1, IQG1, USV1, CET1, NEW1, THI6, PUS1, SRP72, HRR25, TPK2, NAB3, GUP2, UIP4, TCO89, PPQ1, COX10, MEX67, SVS1, YPL162C,
BEM4, CDC60, PET20, AIM44, KIP2, PEP4, RAD53, PRP46, YPL150W, KES1, GIP3, ODC1, RDS2, COX11, RPL5, HHO1, NAN1, MRP51, HOS3, SSE1, SYH1, MSD1, SEC62, NOG1, SSU1,
GLR1, SEC16, BRO1, YPL080C, YPL077C, GCR1, UBP16, BTS1, YPL068C, YPL062W, MNN9, VPS16, MRX11, ISM1, PMA2, ERG10, RAD1, VTC3, CTF19, IRC15, SWI1, RRP12, CHL1, NCR1, AEP3,
ULA1, SUT2, YPR015C, SDD4, YME1, ATH1, APL4, VMA13, ERV2, IRC16, PUF2, TAH18, MAK3, YPR053C, SMK1, SEC8, BRR1, YPR063C, ROX1, ISA2, HOS1, MED1, ASA1, NVJ2, ISR1,
RGC1, MRI1, CLB2, THI22, ANT1, SCD6, CTF4, RRP9, NOC4, URN1, MAY24, PIN3, NCA2, GPH1, MMS1, CSA1, SEC23, GDB1, ATG13, RPC82, QCR2, OPT2, YPR195C, ARR1, ARR3,
HED1, CNE1, ACS1, PTA1, CDC24, CLN3, GIP4, FRT2, DRS2, PMT2, CCR4, PSK1, TPD3, EFB1, VPS8, TFC3, FLO1, PHO11, ATP1, AVT5, TEL1, BOI1, PET112, NUP170, SSA3,
AAR2, SEF1, PRX1, YEL1, IAI11, SHP1, PIN4, EDE1, COR1, YBL044W, URA7, APL3, HEK2, SHE1, PIM1, RFT1, PEP1, ACH1, RRN6, FMT1, SCT1, HIR1, SLA1, PDR3, DSF2,
MNN2, KAP104, GAL10, GAL1, FUR4, OLA1, ETR1, YPK3, CDS1, RKM3, YBR032W, CHS2, TCM62, RPS11B, REB1, PRP6, UBP14, AKL1, TIP1, ECM33, RPG1, RPL19A, AAC3, IST2, GWT1,
DPB11, SIP4, ARP4, PRY1, PRY3, NET1, APQ13, JEM1, DLS1, MRPL8, LAS21, YHC3, ZAP1, YJL052C-A, IRC8, MTR4, SDH9, GYP6, MHP1, KAR2, VPS53, YCR095W-A, YBL005W-B, YDR170W-A, CSH1,
YDR246W-A, YEL076C, YEL076C-A, MIN10, YGL188C-A, YGR035W-A, YGR109W-B, YGR109W-A, YGR146C-A, HSX1, YJL136W-A, YIL082W-A, YIL046W-A, LSO1, YML100W-A, GIP2, YMR242W-A, SNR18, DGR1, YOL038C-A, YRF1-8, YPL152W-A, YBL005W-A, YJL077W-B, SNR24,
SNR36, SNR38, SNR39, SNR44, SNR55, SNR57, SNR65, YMR046C, YNL054W-B, TGA1, YNCE0013W, YNCK0021W, YNCL0047W, YNCL0007W, YNCH0004C, YNCO0002W, YNCJ0019C, SNR85, ICR1, RUF21, RUF23, DPM2, MIN9, YKL104W-A

RNA-seq analysis - TF Over-expression vs WT (indirect evidence; PMID 35643525). Strain s6. Condition: Strains sequentially activated on 2% YPD agar, aerobically propagated in 5% YPD, and 0.5 g DCW cells were inoculated into 10% YPDX medium (10 g/L yeast extract, 20 g/L peptone, 60 g/L glucose, and 40 g/L xylose, pH 5) for incubation at 35 °C with agitation in a 300-mL conical flask for 7 h. Transcription factor gene deletion. Genes negatively regulated (1064):
PHO3, PHO5, PBY1, IML3, TKL2, PTC4, TPS1, ATG14, SHE3, CKS1, YBR144C, ADH5, MRPS9, YSW1, ICS2, AMN1, CDC28, EXO5, PEX32, SWD3, DTR1, RPS6B, YBR184W, RPS9B, RPL21A,
MSI1, YBR197C, ERV15, AME1, PDB1, ROT2, OM14, PBP2, VVS1, RRT2, ARO4, SPO23, DUT1, YBR259W, YPT10, TSC10, SSH1, YBR284W, CTP1, PAU24, PRD1, LRE1, KTA1, SPS22, POF1,
MGR1, GID7, GFD2, FUS1, KCC4, SGF29, STP22, SAT4, HSP30, YCR022C, YCR023C, SYP1, ELO2, PER1, RRT12, ARE1, HCM1, RAD18, SOL2, ERS1, YPD1, PTP1, HBT1, FMP45, PRR2,
YDL211C, CWC2, NHP2, HEM3, RTN2, MRPL11, ASF2, NUS1, RPL35A, PPH22, INH1, UGA3, DHH1, YDL159W-A, STE7, YDL144C, PPH21, CDC53, RPP1B, HNT1, UBP1, RPN6, PMT1, ASM4, LUC7,
SUB2, RPL13A, THI3, RXT3, RPL31A, BRE1, AHK1, TSR1, PBP4, LHP1, KNH1, NPC2, MRP10, GPD1, GRX6, ATP16, MCD1, RCR2, RPC11, LCB2, AIM7, RPS13, TVP23, SSS1, ARX1,
YDR124W, ECM18, SWF1, MKC7, SWI5, EKI1, SUP35, ARG82, HMO1, NGG1, REF2, RKM2, MSC2, COX20, HEM1, YDR249C, DIN7, DPP1, ATP5, RSC3, HNT2, PIB1, SWA2, ASP1, HXT7,
HXT6, YDR344C, MRP1, TRP4, MOR1, KEI1, YPR1, DXO1, CTS2, VPS74, PHO92, ARO10, YRA1, UBA2, SPT3, SHE9, DIT2, ADE8, ERD1, RPL12B, RAD30, SIP1, ADA2, YHP1, TSA2,
UGO1, RPL27B, SNF1, PAC11, SLD5, PLM2, SMT3, SDH7, URC2, SPS2, SPS1, API2, SNA2, HLR1, CAB1, FIT1, STL1, FDC1, RMD6, HXT13, YEL067C, CAN1, CIN8, FRD1, RAD23,
SNU13, RIP1, YEL023C, YEL014C, VAC8, GLC3, VAB2, YEA4, WBP1, IRC22, AFG3, PRO3, CHO1, YEN1, THO1, RRT13, RGI1, RNR1, ALD5, RPS24A, PTP3, ICP55, LDM1, PUP3, GLE2,
TMN3, SPR6, SHO1, AVT6, SCS2, DSE1, YER134C, MYG1, CCA1, RAD24, GRX4, ISC10, PUG1, YER188W, EMP47, YFL040W, TUB2, RPO41, MOB2, RPL22B, SMX2, HSP12, DEG1, NIC96, SAD1,
YFR006W, YFH7, IGD1, CDC14, RRT5, YFR035C, OSW7, IRC6, DUG1, MRX20, PRE4, RET2, VEL1, CSE1, HAP2, MTO1, SEC15, TAN1, SAP4, SHE10, SDT1, NIF3, KIP3, CLG1, YPT32,
MDS3, CDC55, COX4, SUA5, PMR1, ARI1, RPL9A, RRT6, CWC23, RPS2, PRP43, CDC20, SNF4, SLD3, MLC1, ARC1, VPS73, RPL28, YGK1, SEH1, YGL081W, HNM1, RPL7A, NPY1, PUS2,
YBP2, AGA2, RPL24A, RPL30, SCW11, ALK1, PDR1, PEX31, YGR025W, RPS25A, CAX4, ORM1, RME1, YGR045C, YGR050C, SPR3, PEX8, YGR079W, GCD2, MRP13, RPL11B, PIL1, CLB1, YGR111W, YGR117C,
NUP57, UTP8, PEX4, THI4, RPL24B, RSR1, NSR1, TRS65, CLC1, RBG2, TDH3, XKS1, SNG1, YPP1, RTA1, AZR1, AMA1, SPG1, YAP1802, MPC3, SOL4, MGA1, COQ6, GND2, MES1,
PXR1, ERV29, YHL037C, GUT1, DUR3, YHL012W, YHL005C, MRP4, HSE1, RPL14B, OSH7, TCD1, GPA1, TDA3, SPO13, ARG4, RPS27B, YHR022C, BRL1, VMA10, YHK8, COX6, YHR054C, RSC30, GIC1,
RPP1, RRP3, SSF1, HTD2, DYS1, PPE1, STE12, RTC3, GAR1, MSR1, CTM1, BZZ1, DMA1, TOM71, CIA2, EPT1, NDT80, ANS1, ARO9, RPL42B, CHS7, DSE2, CRP1, SKG6, MTC6,
RGD3, SSP1, PFS1, GPI16, LNP1, EGD2, MDM31, NVJ1, UTP9, AIM18, RPS4B, MNL1, PHO12, BNR1, AIM20, PAN6, RPL16A, CSM2, MET18, NUP159, YIL108W, MOB1, AIM19, YIL086C, RCI37,
SPO22, HOP1, RNR3, FIS1, YIL055C, YIL054W, RPL34B, AGE2, PKP1, PRM2, CST6, BCY1, RPL2B, BAR1, CFD1, INP51, MSL1, DCG1, DAL7, DAL3, IRC24, OPT1, ECM25, YJL193W, SOP4,
RPS22A, SWE1, RBH1, ATP12, SWI3, SET2, TPK1, YJL163C, INO1, SMT1, IDS2, SFH5, GLG2, ALB1, IME2, RRN7, OST1, MRX12, YJR015W, PTK2, RPA12, ARP3, NPA3, OPI3, MOG1,
CDC11, BUD4, RSM26, IBA57, YJR124C, TTI2, RPS4A, BAT2, YJR149W, SAC1, TRP3, CBT1, LOS1, MIA40, MST1, ACP1, FAT3, KKQ8, RPS27A, RSM22, SRP102, SDH1, AVT3, RPC25, TGL1,
CTK1, OCT1, PGM1, RRN3, SSH4, PRR1, APN1, AAT1, APE1, YKL102C, YPF1, MBR1, BUD2, CYT2, SRX1, MDH1, HOT13, RRP14, TEF4, VMA5, DHR2, OAR1, DEF1, ANR2, AIM26,
UGP1, TFA1, GPX1, URA6, SKA1, RAM2, HCS1, LAC1, RPL14A, BYE1, AUR1, YKR005C, MEH1, TOF2, PRY2, YKR015C, MIC60, CAF4, MTD1, TVP38, SRP40, RNP1, UBI4, PSR1, RTT109,
SSL1, SSK1, PSR2, ADE16, RPL15A, YLR030W, YLR046C, FRE8, FRS1, RPL22A, BMT6, PER33, LAM6, RFU1, CDC45, YLR111W, TML25, CKI1, PDC5, SLS1, SHH4, PUS5, TAG1, TOS4, EMG1,
SKG3, MMR1, NMT1, NOP56, PBA1, COQ9, MSS51, SEC13, ATG38, TUB4, CRR1, FRE1, COA4, IFH1, UCC1, ADY4, FAR10, SYM1, GSY2, NEJ1, DCS1, CTS1, YLR287C, MEC3, GSP1,
ATP14, YLR296W, RPS25B, NIT3, BUD8, DCR2, YLR363W-A, ELO3, SEC61, CTF3, RPS29A, VPS33, SFP1, SEI1, RPL6B, PDP3, YLR460C, TUB3, YML122C, GTR1, ATR1, AIM33, ALO1, YML083C, CFF1,
SMA2, TEM1, NTE1, HUG1, IMD4, YML053C, SUR7, GAL80, GSF2, PRP39, RRN11, VPS71, YOX1, RPS18B, YML6, RPS17A, NSE5, OST6, PSP2, PPZ1, YAP1, TRM12, GLO1, CDC5, ANY1,
SEC59, MAC1, YMR027W, HOF1, ARP9, RCH1, MSN2, ARA2, ARG80, SAM37, ARG7, AEP1, KAR5, SOV1, MOT3, TVP18, RCO1, SEC14, ISF1, PDL32, NPL6, AIP1, LAF1, PGM2, ASC1,
SPC24, ASI1, RPL15B, YMR122C, PKR1, DLT1, REC114, YMR141C, FDO1, LDO16, SWP1, YIM1, INP2, ALD3, ALD2, HOT1, SPT21, SSO2, ADD37, YMR187C, RPL36A, CLN1, TOM40, INP1, YMR206W,
MGL2, FUS2, RNA1, RPL20A, ADG3, GAD1, GTO3, PET111, TPS3, RRN9, HAS1, GOT1, LCB1, TGL3, HXT14, KRI1, MCK1, YPT11, RPS19B, WSC2, PRM1, BOR1, LYP1, TEX1, NRD1,
SUI1, ELA1, RAP1, MER1, RPS3, PSD1, FMP41, RIA1, RPL42A, CBK1, ASI2, PGA1, IGO1, YCK2, ALF1, YNL146W, MFA2, MEP2, YNL134C, CPT1, SPC98, ESBP6, NCS2, DCP2, RPC19,
DBP2, YNL108C, RPS7B, APP1, EOS1, NIS1, IMP4, MSK1, RNH201, LAT1, RPL16B, ARP5, COG5, SNI445, SLM2, LAP2, YNL040W, SAM50, SPO1, YNL011C, RPC34, YNR021W, BUD17, ALG12, SOL1,
ARC35, RSM19, DBP6, MSO1, FRE4, PUL3, YNR071C, HXT17, MAN2, YOL163W, YOL162W, FRE7, GRE2, SPT20, RIB4, ARG8, GAS4, YOL131W, RPL25, TRM13, HRP1, SMF1, RPS19A, PAP2, WSC3,
PKH2, HMI1, SPO21, ATG19, THP1, MAM3, GPD2, GSH2, NOP12, RPP2A, PRE6, SIL1, YOL024W, ESC8, MDM12, CSI2, PFA4, PHO80, ALG6, DDL1, WHI2, STD1, CYT1, SGO1, SKI7,
BUD21, YVC1, PTC5, CMR2, LEU9, RUP1, MDM32, MTR10, PNS1, GLN4, FYV12, GSP2, YOR186W, TUF1, SPR1, BFR1, SPR2, MCP1, WTM2, MKK1, RPL33B, IRC13, SRL1, CLP1, GPN2,
DSE3, RBL2, PNT1, PAC1, VPH1, FSF1, RIM20, HEM4, FSH3, MPD1, SNF2, RPS10A, RRS1, TIM18, DGK1, RPL20B, SFG1, RPA43, PUT4, GDS1, VTS1, PDE2, YOR376W, YOR387C, FEX1,
FEX2, ATP15, MDL2, KAR9, APM1, THI21, YPL247C, YPL245W, CET1, MMT2, PUS1, SRP72, AFT2, ETL1, UIP4, RTT10, CUP9, COX10, SVS1, YPL162C, BEM4, POC4, RPL33A, COX11, RPL5,
TBF1, NAN1, SPC29, HOS3, PEX25, CAR1, NOG1, RPS6A, YPL080C, RPL21B, YPL077C, GCR1, YTA6, UBP16, BTS1, YPL068C, YPL062W, MFM1, MNN9, EGD1, PMA2, SWI1, LSP1, ULA1, HAT1,
VMA13, ERV2, IRC16, PUF2, RPL43A, MCM16, TAH18, NHP6A, YPR053C, SMK1, TFB4, BRR1, YMC1, ARO7, ISA2, HOS1, MED1, YPR071W, DIB1, ISR1, MRI1, CLB2, THI22, ANT1, SCD6,
NAT3, NCE102, NCA2, GPH1, SEC23, QCR2, OPT2, ARR1, ARR3, SNR87, PTA1, FRT2, PMT2, KIN3, PET112, SSA3, AAR2, IAI11, COR1, YBL044W, URA7, HEK2, SHE1, RPL19B, RFT1,
ACH1, SCT1, IPP1, YBR013C, GRX7, GAL1, ETR1, YBR032W, CHS2, FIG1, YBR053C, UBP14, RPL19A, AAC3, POL30, DPB11, DLS1, MRPL8, BIT61, ZAP1, LOG1, YJL052C-A, IRC8, GYP6, TAD2,
VPS53, YBR196C-A, YBR221W-A, COQ21, EGO2, YDR003W-A, CSH1, YER175W-A, YGR035W-A, YHR050W-A, NBL1, YJL136W-A, LSO1, YKL183C-A, YLR285C-A, YML100W-A, YML054C-A, YMR230W-A, YMR242W-A, VMA9, AMK1, DGR1, YOL038C-A, YPL152W-A, YPL038W-A,
YBL005W-A, YBL071C-B, YNCD0004W, AAP1, SNR36, SNR39, SNR43, SNR57, SNR65, SNR68, SUF2, SUF4, SUP5, YNCP0007C, YNCG0021W, YNCG0023C, YNCI0008C, YNCG0020C, YNCH0009C, YNCM0019W, YNCN0006W, YNCE0013W, YNCG0011W, YNCG0005W, YNCD0003W,
YNCL0047W, YNCK0016W, YNCM0027W, YNCD0008W, YNCN0017W, YNCB0007W, YNCD0005C, YNCN0010C, YNCG0037W, YNCD0022C, RUF21, DPM2, MIN9, YLR379W-A

RNA-seq analysis - TF Over-expression vs WT (indirect evidence; PMID 40616060). Strain s6. Condition: Strains sequentially activated on 2% YPD agar, aerobically propagated in 5% YPD, and 0.5 g DCW cells were inoculated into 10% YPDX medium (10 g/L yeast extract, 20 g/L peptone, 60 g/L glucose, and 40 g/L xylose, pH 5) for incubation at 35 °C with agitation in a 300-mL conical flask, with supplementation of acetic acid (2.4 g/L) and formic acid (0.46 g/L) for 7 h (xylose fermentation stage). Transcription factor gene overexpression. Genes negatively regulated (1682):
NHP6B, PHO3, PBY1, FES1, EXO84, SND3, CMD1, YSA1, TKL2, TEF2, CBP6, PTC4, TPS1, VMA2, SHE3, HSL7, CKS1, YBR137W, ATG42, IRA1, ADH5, MRPS9, ARA1, APD1, AMN1,
PEX32, SSE2, SEC66, UMP1, ECM31, NTC20, MED8, AIM4, BEM1, DER1, COS111, LDH1, KTR3, FTH1, SDS24, PDB1, TDP1, YBR225W, ROT2, OM14, ARC40, VHC1, ERT1, VVS1, ISW1,
RRT2, RCF3, SDH8, UBX7, SAF1, APE3, CHA1, MIC10, PRD1, PBN1, LRE1, APA1, KTA1, MGR1, PDI1, YCL042W, GLK1, GID7, GRX1, HIS4, RNQ1, AGP1, YCL021W-A, ILV6, STP22,
PGS1, YCP4, RVS161, ADP1, PGK1, CWH43, MAK32, HSP30, RIM1, SYP1, RPS14A, IMG1, ARE1, YCR050C, TVS1, SED4, CPR4, IMG2, SOL2, PAT1, PTC6, TRX3, ABP1, KIN82, GIT1,
HXT15, OST4, HEM3, RTN2, MRPL11, YDL199C, ASF2, SEC31, SNF3, NUS1, ARF1, UFD2, PPH22, VMA1, INH1, AIR2, LDB17, COP1, CCT4, CRD1, ARF2, PPH21, CDC53, STF1, CDC48,
HNT1, YDL124W, YFH1, HEM25, GET3, RPN6, PMT1, PMT5, RAM1, NUR1, YDL086W, NDE2, SUB2, MRK1, MDH3, YET3, BDF2, COX9, IDP1, PSA1, PBP4, SLC1, FAD1, NAT1, ARP2,
MRX9, DIA3, GPM2, RPN4, OSH2, GRX6, APC11, RPT2, ATP16, NTH1, TRP1, ATG31, MIX14, PST2, MRH1, EHD3, HEM13, HEM12, TPI1, EMC10, YOS9, AIM7, FMP16, SNF11, TPS2,
RAD55, SED1, PET100, TFB5, TVP23, SSS1, GIS1, BMH2, TVP15, MRPL1, YDR124W, ECM18, ARO1, SAC6, YCF1, RUB1, DOP1, MKC7, SWI5, CTH1, CPR1, CDC37, STB3, SEC7, HSP42,
HMO1, UBC1, SDH4, CDC1, UPS3, SND1, CCT6, SLY1, MSC2, MSS4, AHA1, YDR215C, ADR1, HTA1, COX20, HEM1, RTN1, FMN1, MRPL7, SEC26, TRS23, VHS1, HSP78, SWM1, DIN7,
MSW1, PMP3, MGP12, INM2, MHR1, ATP5, CPR5, HNT2, SUM1, SWA2, ASP1, MRPL35, MSN5, MRPS28, HXT7, HXT6, YDR344C, HXT3, SVF1, MRP1, TRR1, CNL1, GGA1, ESC2, SEM1,
ARH1, ATP17, SDH6, RVS167, IAT4, RPT3, PDR15, DFM1, RPL12B, DYN2, PPM1, PPZ2, TSA2, GUK1, NHX1, HEH2, YDR476C, SNF1, PEX29, KRE2, VPS60, ITR1, LPP1, SMT3, SDH7,
EMI1, GRX2, EMI2, GRH1, EUG1, FPR2, SNA2, YRF1-1, YEL075C, YEL068C, YEL067C, HPA3, NPR2, RPL12A, AFG1, VMA8, RML2, PAU2, FRD1, YEF1, UTR4, UTR5, SPF1, VMA3, URA3,
VAC8, GLC3, GCN4, YEL008W, MIT1, VAB2, YEA4, WBP1, IRC22, PMI40, FMP52, NTF2, TIR1, PRE1, HEM14, SBH2, GPA2, RPN3, PRO3, GAL83, MIG3, CHZ1, YPT31, ERG28, ACA1,
PIC2, RPL34A, HMF1, PET117, PCL6, THO1, RRT13, RGI1, TDA2, ICP55, YER079W, AIM9, SER3, GET2, AIM10, SBH1, DOT6, PTC2, PUP3, PRS2, AST2, SSA4, RTT105, SWI4, AVT6,
SCS2, YER121W, DSE1, RSP5, SAK1, GLC7, YER134C, GDI1, MAG1, SPI1, YER152C, PET122, OXA1, BEM2, YER158C, GCG1, BMH1, PDA1, FMP10, YER188W, YER189W, YRF1-2, ZNF1, YFL051C, SEC53,
OTU1, LAM5, ACT1, YPT1, TUB2, RIM15, HAC1, FRS2, GAT1, PAU5, YFL019C, LPD1, GNA1, MDJ1, HSP12, WWM1, CDC4, VTC2, YPI1, YFR006W, YFH7, UBP6, MIC19, CMK1, GSY1,
IGD1, YFR018C, LSB3, HIS2, ERJ5, KEG1, DUG1, MRX20, KGD4, PRE4, RET2, RPN12, HXK1, PAU11, YPS5, HXK2, GUS1, CSE1, HAP2, SAP4, VID30, OST5, MTC3, NIF3, CLG1,
MIG2, SIP2, CHC1, EMP24, YIP4, MDS3, RPS26A, YGL185C, MPT5, XRN1, HUR1, PMR1, AMS1, LYS5, INO80, YGL149W, ARO2, MRF1, GPI10, HUL5, SEC27, RSM23, CWC23, SOH1, SCS3,
SNF4, YGL108C, ARC1, VPS73, SEH1, TOS8, VPS45, MMS2, GUP1, MIY3, HSF1, YBP2, OLE1, RPT6, ALG13, PNC1, HOP2, SCW11, STT3, GET1, CKB1, JAC1, SCL1, MPO1, ERP6,
STF2, NMA2, VMA7, DPC29, YGR025W, YGR026W, MSP1, IMO32, GSC2, TIM21, CAX4, ACB1, ORM1, YGR050C, ROM1, MRPL25, PEX8, TWF1, TOM20, CTT1, MDR1, GTF1, CLB1, YGR111W, SHY1,
MEP1, YGR130C, PEX4, PRE9, VPS62, BTN2, ECL1, CYS4, PTI1, CHO2, RTS3, GTR2, CLC1, CBP4, PBP1, RNR4, TIM13, TYS1, TDH3, XKS1, SNG1, YGR201C, PCT1, YCH1, ADE3,
TDA10, TRX2, ZPR1, RPS0A, AZR1, PHB2, NAS6, SPG1, YAP1802, LSC2, CPD1, SOL4, MGA1, PUP2, ENO1, COQ6, GND2, HUA1, CAB4, SCW4, ERV29, MAL12, ARN2, MUP3, SBP1,
GUT1, GOS1, WSC4, RIM4, APM2, SHU1, YHL005C, MRP4, SOD2, TDA3, YSC84, YSC83, ARG4, MAS2, DAP2, DOG2, DOG1, CUP1-1, CUP1-2, VMA22, HTD2, QNS1, PPE1, PTC7, LAM4,
KSP1, SAM35, NAM8, RTC3, PAL2, SFB3, BIG1, GRE3, CDC12, GGA2, ERP5, APE4, BZZ1, DMA1, COX23, TOM71, EPT1, ECM14, CHS7, DSE2, MRPL6, TDA11, YAP1801, SOL3, ATG7,
ENO2, CTR2, FMO1, OYE2, YHR180W, GND1, GPI16, PTH1, LNP1, EGD2, MDM31, NVJ1, AIM18, AIM46, RPN10, PPX1, SMN1, FLO5, PHO12, CSS1, SUC2, COA1, RRD1, ATG32, PAN6,
TMA108, OM45, CSM2, TAO3, KGD1, AYR1, SIM1, NUP159, SDP1, SEC24, YIL108W, PFK26, XBP1, YIL089W, AIM19, YIL086C, CAB2, SER33, SEC6, FIS1, ARC15, MMF1, PCL7, DFG10, PIG2,
GVP36, CST6, CAP2, BCY1, VID28, MNT3, PDR11, YIL012W, TIR3, DOT5, INP51, AIM21, PAN1, EGH1, PRI1, FLO11, YIR020C, MRS1, SEC11, DAL3, MGA2, IRC24, HYR1, GTT1, YPS6,
HXT9, OPT1, PEX2, YJL206C, NCE101, ATG36, KRE9, ERG20, TPK1, YJL163C, FMP33, HSP150, CIS3, INO1, SNA3, IDS2, ROQ1, TIM17, IRC9, YAK1, GLG2, AIM23, URA2, LSM1, MTC1,
RPE1, MEF2, GSH1, PHS1, RNR2, BBC1, CYR1, COX16, PRE3, AVT1, SAG1, MHO1, TDH2, ESS1, RAV1, PET191, HUL4, MLO127, GEF1, VPS55, SSC1, TAH11, ANB1, UTR1, OSM1,
PTK2, MNN14, ARP3, OPI3, MOG1, AIM24, TMH11, JSN1, YJR096W, VPS25, URA8, SOD1, ECM27, LIH1, ABM1, RSM7, YJR115W, TDA4, STE24, ILM1, ATP2, ENT3, VPS70, HOM6, YJR142W,
PMT4, RPS4A, YJR146W, HMS2, BAT2, DAN1, DAN4, HXT16, SOR1, OXP1, DOA1, SAC1, UBA1, STE6, EMC3, ADD66, EAP1, MNN4, PTK1, PEX1, YKT6, MIA40, ACP1, HYM1, FAT3,
MTR2, ASH1, SPE1, RPL17A, MRPL38, KKQ8, MRP49, MCD4, PIR1, ELF1, APE2, GPM1, NNR2, MCR1, SDH1, SDH3, TGL1, MRPL31, CMC1, YPK1, SSH4, SBA1, KTI12, HAP4, GFA1,
APE1, YPF1, CWP2, YJU3, YKL091C, CYT2, SRX1, MDH1, VMA5, LHS1, YKL069W, YNK1, YET1, MNR2, BLI1, FBA1, DEF1, MDM35, SFK1, PTM1, UGP1, TUL1, GPX1, RAM2, ATP7,
ARC19, CAP1, VPS1, OSH6, MRPL13, MEH1, YPT52, YKR018C, IRS4, VPS51, NAP1, FMP46, TRK2, HFL1, MRS4, YSR3, RHO4, GLG1, PAM17, CCP1, GPT2, YKR070W, AIM29, ECM4, MSA2,
PTR2, FLO10, COF1, LDB18, ATG10, SDH2, VPS13, UBI4, FRA1, TPO1, HSP104, SSA2, POM33, KNS1, PSR1, LMO1, MMM1, SPO75, DNM1, LOT6, SNF7, ADE16, SMF3, YLR036C, COX12,
TRX1, YLR046C, NRS1, REX2, PER33, SPC3, MEF1, XYL2, BOS1, SIC1, CSF1, GAA1, ERG27, LCL2, SEN2, AHP1, CCW12, HOG1, TML25, SRN2, DCN1, USB1, CKI1, PDC5, RRN5,
RNH203, TAG1, TFS1, YLR179C, MDL1, HCR1, PBA1, COQ9, MSS51, QRI5, ENT2, HRD3, SEC13, PNP1, CPR6, COA4, MSC3, CDC42, VPS34, CSC1, ARV1, IRC20, RCK2, YLR257W, GSY2,
HSP60, TMA7, PDR8, SEC22, DCS1, CMG1, YLR278C, RSO55, CTS1, GSP1, ATP14, YLR297W, ECM38, EXG1, YLR302C, MET17, ACO1, STT4, UBC12, PEX30, VRP1, CIS1, KAP95, DIC1, ORM2,
NIT3, LUG1, TAL1, ATG33, STE11, ARC18, SEC61, CSR1, NAM2, VAC14, CCW14, ART10, ATP10, BER1, INA1, CDC73, URA4, RPN13, TUS1, TDA5, MAG2, CRN1, CNA1, DIF1, CAR2,
MRPL4, GMC2, HMG2, FMP27, YLR460C, YLR462W, YRF1-5, ERO1, COX14, MSC1, TUB3, COQ5, MDM1, CUE4, TSL1, PRE8, ALO1, ATP18, CFF1, CPR3, TCB3, TEM1, SML1, RSE1, GSF2,
CAT2, AMD1, RAD52, RCF1, USA1, TSA1, YML6, UBX2, ERV25, MRPL39, GLO1, PLB1, HXT2, CLU1, SEC59, FMS1, UBC7, YMR027W, FAR8, RSF1, EIS1, CCS1, YET2, STV1, AAC1,
UBX4, TVP18, ABF2, SDD2, SEC14, ISF1, ADH3, YMR085W, PDL32, YTA12, YMR090W, AIP1, YMR099C, PGM2, MYO5, EUC1, YMR114C, ASI1, ADE17, REC114, RIM11, SWP1, YIM1, MRPS8, CVM1,
HLJ1, MME1, ALD3, ALD2, DDR48, PAI3, SIP18, FPY1, YMR181C, RGM1, ADD37, HSC82, MRPL24, YMR196W, CLN1, ROT1, TOM40, YMR206W, ERG12, MGL2, SCJ1, TRS130, ESC1, MRPL44, TAF9,
BCH1, COA6, GAD1, ROY1, TPS3, YMR262W, CUE1, PPA2, URA10, DSK2, FCP1, PRM15, ATR2, ABZ2, TDA1, HER2, PRC1, LIP1, ADH2, UBP15, GLC8, PRE5, YMR315W, YMR320W, PEX6,
EGT2, KRE1, PHA2, ATP11, ZIM17, MCK1, MRPS18, BXI1, RPS19B, SEC21, CUS2, MRPL10, HCH1, ERG24, GOR1, LYP1, ATX1, SIP3, NRD1, ATG2, ZWF1, NAR1, LAP3, ATG4, SSU72,
MER1, NNR1, YNL195C, YNL194C, SRP1, MRPL19, YNL184C, RHO5, MDG1, FMP41, YCK2, ALF1, LSM7, MPF1, MEP2, SRV2, NAM9, FPR1, YNL134C, TOM22, CPT1, ESBP6, YNL115C, LEU4, OCA1,
RAS2, PHO23, RPS7B, YPT53, YNL092W, SWS2, TPM1, NIS1, MSK1, RNH201, LAT1, TOM7, SUN4, AQR1, YDJ1, MTQ1, POR1, YNL046W, LAP2, IDH1, BCL1, HHT2, HHF2, SAM50, PBI2,
SIS1, LST8, CIT1, YNR014W, ACC1, TIM23, MRPL50, SEC12, ALG12, HUB1, ABZ1, ARC35, MRPS12, COQ2, PET494, HOL1, DSE4, YNR068C, BSC5, PDR18, YNR071C, COS10, HPF1, RIB4, VPS68,
